# SQS1, Squalene synthase 1 (Arabidopsis thaliana)

Lipid-related gene in the LIPID MAPS Proteome Database (LMP011312). Gene ID 829616. UniProt P53799.

Synonyms: ERG9; SQS1; SQUALENE SYNTHASE; squalene synthase 1; T4L20.220; T4L20_220
Alternate names: Squalene synthase 1
EC Number: 2.5.1.21
Summary: Encodes squalene synthase, which converts two molecules of farnesyl diphosphate (FPP) into squalene via an intermediate: presqualene diphosphate (PSPP). It is generally thought to be one of the key enzymes of sterol biosynthesis, since it catalyzes the first pathway-specific reaction of the sterol branch of the isoprenoid pathway.
Catalytic Activity: 2 farnesyl diphosphate + NAD(P)H = squalene + 2 diphosphate + NAD(P)(+).
Cofactor: Name=Mg(2+); Xref=ChEBI:CHEBI:18420;
Pathway: Terpene metabolism; lanosterol biosynthesis; lanosterol from farnesyl diphosphate: step 1/3.
Similarity: Belongs to the phytoene/squalene synthase family. {ECO:0000305}.
Subcellular Location: Endoplasmic reticulum membrane {ECO:0000250}; Multi-pass membrane protein {ECO:0000250}.
Tissue Specificity: Expressed in all tissues analyzed (inflorescences, leaves, stems and roots). Highly expressed in roots. {ECO:0000269 PubMed:9363754}.
KEGG pathways: Biosynthesis of secondary metabolites; Sesquiterpenoid and triterpenoid biosynthesis; Steroid biosynthesis
Reactome pathways: Cholesterol biosynthesis
GO function: farnesyl-diphosphate farnesyltransferase activity (IDA); oxidoreductase activity (IEA); squalene synthase activity (IEA)
GO process: isoprenoid biosynthetic process (IEA); sterol biosynthetic process (TAS)
GO component: endoplasmic reticulum (IDA); endoplasmic reticulum membrane (TAS); integral component of membrane (IEA); plasma membrane (IDA)
Domains: Farnesyl-diphosphate farnesyltransferase; Isoprenoid synthase domain; Squalene/phytoene synthase; Squalene/phytoene synthase, conserved site